microRNA: hsa-miR-337-5p
Species: Homo sapiens
Database: DIANA-TarBase

Experimentally supported targets (20):
- MIMS2 (mitochondrial inner membrane structural 2)
- ABHD2 (abhydrolase domain containing 2, acylglycerol lipase)
- H3C2 (H3 clustered histone 2)
- ZEB1 (zinc finger E-box binding homeobox 1)
- NAB1 (NGFI-A binding protein 1)
- ERGIC3 (ERGIC and golgi 3)
- DRAM1 (DNA damage regulated autophagy modulator 1)
- NUFIP2 (nuclear FMR1 interacting protein 2)
- CLMP (CXADR like cell adhesion molecule)
- ZFP64 (ZFP64 zinc finger protein)
- CLDN12 (claudin 12)
- MTR (5-methyltetrahydrofolate-homocysteine methyltransferase)
- HIVEP1 (HIVEP zinc finger 1)
- ATP1A1 (ATPase Na+/K+ transporting subunit alpha 1)
- PSAT1 (phosphoserine aminotransferase 1)
- PLS3 (plastin 3)
- HIF1A (hypoxia inducible factor 1 subunit alpha)
- RPS11 (ribosomal protein S11)
- PALM2AKAP2 (PALM2 and AKAP2 fusion)
- TMEM263 (transmembrane protein 263)
